Cofactor and Prosthetic Group Biosynthesis in Escherichia coli ED1a (part 1 of 2)
Subsystem of iECED1_1282, a genome-scale metabolic model of Escherichia coli ED1a. It holds 228 reactions and 180 genes.

reaction | equation | compartment | EC | gene rule | PMID
ACPS1: Acyl-carrier protein synthase | Apoprotein + CoA => Acyl carrier protein + H+ + Adenosine 3',5'-bisphosphate | cytosol | 2.7.8.7 | acpT [ECED1_4148] or acpS [ECED1_2992] | -
ADCS: 4-amino-4-deoxychorismate synthase | Chorismate + L-Glutamine => 4-amino-4-deoxychorismate + L-Glutamate | cytosol | 2.6.1.85 | pabA [ECED1_4024] and pabB [ECED1_2015] | -
ADCL: 4-aminobenzoate synthase | 4-amino-4-deoxychorismate => 4-Aminobenzoate + H+ + Pyruvate | cytosol | 4.1.3.38 | pabC [ECED1_1239] | -
DHPS2: Dihydropteroate synthase | 4-Aminobenzoate + 6-hydroxymethyl-dihydropterin pyrophosphate => Dihydropteroate + Diphosphate | cytosol | 2.5.1.15 | folP [ECED1_3835] | -
DHFS: Dihydrofolate synthase | ATP + Dihydropteroate + L-Glutamate => ADP + 7,8-Dihydrofolate + H+ + Phosphate | cytosol | 6.3.2.12, 6.3.2.17 | folC [ECED1_2779] | -
DHFR: Dihydrofolate reductase | 7,8-Dihydrofolate + H+ + NADPH <=> NADP+ + 5,6,7,8-Tetrahydrofolate | cytosol | 1.5.1.3 | folM [ECED1_1805] or folA [ECED1_0047] | -
DXPS: 1-deoxy-D-xylulose 5-phosphate synthase | Glyceraldehyde 3-phosphate + H+ + Pyruvate => CO2 + 1-deoxy-D-xylulose 5-phosphate | cytosol | 2.2.1.7 | dxs [ECED1_0443] | -
DXPRIi: 1-deoxy-D-xylulose reductoisomerase | 1-deoxy-D-xylulose 5-phosphate + H+ + NADPH => 2-C-methyl-D-erythritol 4-phosphate + NADP+ | cytosol | 1.1.1.267 | dxr [ECED1_0179] | -
MEPCT: 2-C-methyl-D-erythritol 4-phosphate cytidylyltransferase | 2-C-methyl-D-erythritol 4-phosphate + CTP + H+ => 4-(cytidine 5'-diphospho)-2-C-methyl-D-erythritol + Diphosphate | cytosol | 2.7.7.60 | ispD [ECED1_3203] | -
CDPMEK: 4-(cytidine 5'-diphospho)-2-C-methyl-D-erythritol kinase | 4-(cytidine 5'-diphospho)-2-C-methyl-D-erythritol + ATP => 2-phospho-4-(cytidine 5'-diphospho)-2-C-methyl-D-erythritol + ADP + H+ | cytosol | 2.7.1.148 | ispE [ECED1_1356] | -
MECDPS: 2-C-methyl-D-erythritol 2,4-cyclodiphosphate synthase | 2-phospho-4-(cytidine 5'-diphospho)-2-C-methyl-D-erythritol => 2-C-methyl-D-erythritol 2,4-cyclodiphosphate + CMP | cytosol | 4.6.1.12 | ispF [ECED1_3202] | -
MECDPDH5: 2C-methyl-D-erythritol 2,4 cyclodiphosphate dehydratase | 2-C-methyl-D-erythritol 2,4-cyclodiphosphate + 2 Flavodoxin reduced + H+ => 2 Flavodoxin semi oxidized + 1-hydroxy-2-methyl-2-(E)-butenyl 4-diphosphate + H2O | cytosol | - | (fldB [ECED1_3354] and ispG [ECED1_2946]) or (fldA [ECED1_0666] and ispG [ECED1_2946]) | -
DMPPS: 1-hydroxy-2-methyl-2-(E)-butenyl 4-diphosphate reductase (dmpp) | 1-hydroxy-2-methyl-2-(E)-butenyl 4-diphosphate + H+ + NADH => Dimethylallyl diphosphate + H2O + NAD+ | cytosol | 1.17.1.2 | ispH [ECED1_0026] | -
DMATT: Dimethylallyltranstransferase | Dimethylallyl diphosphate + Isopentenyl diphosphate => Geranyl diphosphate + Diphosphate | cytosol | 2.5.1.1 | ispA [ECED1_0444] | -
GRTT: Geranyltranstransferase | Geranyl diphosphate + Isopentenyl diphosphate => Farnesyl diphosphate + Diphosphate | cytosol | 2.5.1.10 | ispA [ECED1_0444] | -
HEMEOS: Heme O synthase | Farnesyl diphosphate + H2O + Protoheme => Heme O + Diphosphate | cytosol | 2.5.1.- | cyoE [ECED1_0451] | -
OCTDPS: Octaprenyl pyrophosphate synthase | Farnesyl diphosphate + 5 Isopentenyl diphosphate => All-trans-Octaprenyl diphosphate + 5 Diphosphate | cytosol | 2.5.1.90 | ispB [ECED1_3845] | -
HBZOPT: Hydroxybenzoate octaprenyltransferase | 4-Hydroxybenzoate + All-trans-Octaprenyl diphosphate => 3-Octaprenyl-4-hydroxybenzoate + Diphosphate | cytosol | 2.5.1.39 | ubiA [ECED1_4755] | -
OPHBDC: Octaprenyl-hydroxybenzoate decarboxylase | 3-Octaprenyl-4-hydroxybenzoate + H+ => 2-Octaprenylphenol + CO2 | cytosol | 4.1.1.98 | ubiD [ECED1_4545] and ubiX [ECED1_2775] | -
OPHHX: 2-Octaprenylphenol hydroxylase | 2-Octaprenylphenol + 0.5 O2 => 2-Octaprenyl-6-hydroxyphenol | cytosol | - | ubiB [ECED1_4539] | -
OHPHM: 2-octaprenyl-6-hydroxyphenol methylase | 2-Octaprenyl-6-hydroxyphenol + S-Adenosyl-L-methionine => 2-Octaprenyl-6-methoxyphenol + S-Adenosyl-L-homocysteine + H+ | cytosol | 2.1.1.222 | ubiG [ECED1_2698] | -
OMPHHX: 2-octaprenyl-6-methoxyphenol hydroxylase | 2-Octaprenyl-6-methoxyphenol + 0.5 O2 => 2-Octaprenyl-6-methoxy-1,4-benzoquinol | cytosol | - | ubiH [ECED1_3366] | -
OMBZLM: 2-Octaprenyl-6-methoxy-benzoquinol methylase | 2-Octaprenyl-6-methoxy-1,4-benzoquinol + S-Adenosyl-L-methionine => 2-Octaprenyl-3-methyl-6-methoxy- 1,4-benzoquinol + S-Adenosyl-L-homocysteine + H+ | cytosol | 2.1.1.201 | ubiE [ECED1_4537] | -
OMMBLHX: 2-Octaprenyl-3-methyl-6-methoxy-1,4-benzoquinol hydroxylase | 2-Octaprenyl-3-methyl-6-methoxy- 1,4-benzoquinol + 0.5 O2 => 2-Octaprenyl-3-methyl-5-hydroxy-6-methoxy-1,4-benzoquinol | cytosol | - | ubiF [ECED1_0653] | -
DMQMT: 3-Dimethylubiquinonol 3-methyltransferase | 2-Octaprenyl-3-methyl-5-hydroxy-6-methoxy-1,4-benzoquinol + S-Adenosyl-L-methionine => S-Adenosyl-L-homocysteine + H+ + Ubiquinol-8 | cytosol | 2.1.1.64 | ubiG [ECED1_2698] | -
OMMBLHX3: 2-Octaprenyl-3-methyl-6-methoxy-1,4-benzoquinol hydroxylase (anaerobic) | 2-Octaprenyl-3-methyl-6-methoxy- 1,4-benzoquinol + 2 ATP + 3 H2O + NAD+ => 2-Octaprenyl-3-methyl-5-hydroxy-6-methoxy-1,4-benzoquinol + 2 ADP + 3 H+ + NADH + 2 Phosphate | cytosol | - | - | -
OMPHHX3: 2-octaprenyl-6-methoxyphenol hydroxylase (anaerobic) | 2-Octaprenyl-6-methoxyphenol + 2 ATP + 3 H2O + NAD+ => 2-Octaprenyl-6-methoxy-1,4-benzoquinol + 2 ADP + 3 H+ + NADH + 2 Phosphate | cytosol | - | - | -
OPHHX3: 2-Octaprenylphenol hydroxylase (anaerobic) | 2-Octaprenylphenol + 2 ATP + 3 H2O + NAD+ => 2-Octaprenyl-6-hydroxyphenol + 2 ADP + 3 H+ + NADH + 2 Phosphate | cytosol | - | - | -
DHNAOT4: 1,4-dihydroxy-2-naphthoate octaprenyltransferase | 1,4-Dihydroxy-2-naphthoate + H+ + All-trans-Octaprenyl diphosphate => 2-Demethylmenaquinol 8 + CO2 + Diphosphate | cytosol | 2.5.1.74 | menA [ECED1_4632] | -
AMMQLT8: S-adenosylmethione:2-demthylmenaquinole methyltransferase (menaquinone 8) | 2-Demethylmenaquinol 8 + S-Adenosyl-L-methionine => S-Adenosyl-L-homocysteine + H+ + Menaquinol 8 | cytosol | 2.1.1.163 | ubiE [ECED1_4537] | -
UDCPDPS: Undecaprenyl diphosphate synthase | Farnesyl diphosphate + 8 Isopentenyl diphosphate => 8 Diphosphate + Undecaprenyl diphosphate | cytosol | 2.5.1.31 | ispU [ECED1_0180] | -
IPDDI: Isopentenyl-diphosphate D-isomerase | Isopentenyl diphosphate <=> Dimethylallyl diphosphate | cytosol | 5.3.3.2 | idi [ECED1_3348] | -
IPDPS: 1-hydroxy-2-methyl-2-(E)-butenyl 4-diphosphate reductase (ipdp) | 1-hydroxy-2-methyl-2-(E)-butenyl 4-diphosphate + H+ + NADH => H2O + Isopentenyl diphosphate + NAD+ | cytosol | 1.17.1.2 | ispH [ECED1_0026] | -
MECDPDH2: 2C-methyl-D-erythritol 2,4 cyclodiphosphate dehydratase | 2-C-methyl-D-erythritol 2,4-cyclodiphosphate + NADH => 1-hydroxy-2-methyl-2-(E)-butenyl 4-diphosphate + H2O + NAD+ | cytosol | - | ispG [ECED1_2946] | -
PDX5PS: Pyridoxine 5'-phosphate synthase | 1-deoxy-D-xylulose 5-phosphate + NAD+ + O-Phospho-4-hydroxy-L-threonine => CO2 + 2 H2O + H+ + NADH + Pyridoxine 5'-phosphate + Phosphate | cytosol | - | pdxA [ECED1_0053] and pdxJ [ECED1_2993] | -
PDX5PO2: Pyridoxine 5'-phosphate oxidase (anaerboic | NAD+ + Pyridoxine 5'-phosphate => H+ + NADH + Pyridoxal 5'-phosphate | cytosol | - | - | -
ALATA_D2: D-alanine transaminase | D-Alanine + Pyridoxal 5'-phosphate => Pyridoxamine 5'-phosphate + Pyruvate | cytosol | - | glyA [ECED1_2978] or ltaE [ECED1_0837] | -
HYPOE: Hypothetical enyme | H2O + Pyridoxamine 5'-phosphate => Phosphate + Pyridoxamine | cytosol | 3.1.3.74 | - | -
PYDAMK: Pyridoxamine kinase | ATP + Pyridoxamine => ADP + H+ + Pyridoxamine 5'-phosphate | cytosol | 2.7.1.35 | pdxK [ECED1_2862] | -
PYAM5PO: Pyridoxamine 5'-phosphate oxidase | H2O + O2 + Pyridoxamine 5'-phosphate => Hydrogen peroxide + Ammonium + Pyridoxal 5'-phosphate | cytosol | 1.4.3.5 | pdxH [ECED1_1839] | -
ALATA_L2: Alanine transaminase | L-Alanine + Pyridoxal 5'-phosphate => Pyridoxamine 5'-phosphate + Pyruvate | cytosol | - | ltaE [ECED1_0837] or glyA [ECED1_2978] | -
PYDXPP: Pyridoxal 5-phosphate phosphatase | H2O + Pyridoxal 5'-phosphate => Phosphate + Pyridoxal | cytosol | 3.1.3.74 | cof [ECED1_0470] or yigL [ECED1_4511] or ybhA [ECED1_0728] | -
PYDXK: Pyridoxal kinase | ATP + Pyridoxal => ADP + H+ + Pyridoxal 5'-phosphate | cytosol | 2.7.1.35 | pdxY [ECED1_1837] or pdxK [ECED1_2862] | -
PDX5POi: Pyridoxine 5'-phosphate oxidase | O2 + Pyridoxine 5'-phosphate => Hydrogen peroxide + Pyridoxal 5'-phosphate | cytosol | 1.4.3.5 | pdxH [ECED1_1839] | -
PDXPP: Pyridoxine 5-phosphate phosphatase | H2O + Pyridoxine 5'-phosphate => Phosphate + Pyridoxine | cytosol | 3.1.3.74 | ybhA [ECED1_0728] | -
PYDXNK: Pyridoxine kinase | ATP + Pyridoxine => ADP + H+ + Pyridoxine 5'-phosphate | cytosol | 2.7.1.35 | pdxK [ECED1_2862] | -
THZPSN3: Thiazole phosphate synthesis | ATP + Dehydroglycine + 1-deoxy-D-xylulose 5-phosphate + H+ + IscS with bound sulfur + NADPH => 4-Methyl-5-(2-phosphoethyl)-thiazole + AMP + CO2 + 2 H2O + IscS sulfur acceptor protein + NADP+ + Diphosphate | cytosol | - | iscS [ECED1_2961] and thiF [ECED1_4699] and thiH [ECED1_4696] and thiI [ECED1_0446] and thiS [ECED1_4698] | -
TMPPP: Thiamine-phosphate diphosphorylase | 2-Methyl-4-amino-5-hydroxymethylpyrimidine diphosphate + 4-Methyl-5-(2-phosphoethyl)-thiazole + H+ => Diphosphate + Thiamin monophosphate | cytosol | 2.5.1.3 | thiE [ECED1_4700] | -
TMPK: Thiamine-phosphate kinase | ATP + Thiamin monophosphate => ADP + Thiamine diphosphate | cytosol | 2.7.4.16 | thiL [ECED1_0440] | -
TDP: Thiamin pyrophosphatase | H2O + Thiamine diphosphate => H+ + Phosphate + Thiamin monophosphate | cytosol | 3.6.1.-, 3.6.1.15 | ymfB [ECED1_1278] | -
ThDPAT: ThDP adenylyl transferase | ADP + H+ + Thiamine diphosphate => Adenosine thiamine triphosphate + Phosphate | cytosol | 2.7.7 | - | -
ICYSDS: ISC Cysteine desulfuration | L-Cysteine + IscS sulfur acceptor protein => L-Alanine + IscS with bound sulfur | cytosol | - | iscS [ECED1_2961] | -
AOXSr2: 8-amino-7-oxononanoate synthase | L-Alanine + Pimeloyl-[acyl-carrier protein] => 8-Amino-7-oxononanoate + Acyl carrier protein + CO2 | cytosol | 2.3.1.47 | bioF [ECED1_0740] | -
AMAOTr: Adenosylmethionine-8-amino-7-oxononanoate transaminase | 8-Amino-7-oxononanoate + S-Adenosyl-L-methionine <=> S-Adenosyl-4-methylthio-2-oxobutanoate + 7,8-Diaminononanoate | cytosol | 2.6.1.62 | bioA [ECED1_0738] | -
DBTS: Dethiobiotin synthase | ATP + CO2 + 7,8-Diaminononanoate => ADP + Dethiobiotin + 3 H+ + Phosphate | cytosol | 6.3.3.3 | bioD [ECED1_0742] | -
BTS5: Biotin synthase | [2Fe-2S] iron-sulfur cluster + S-Adenosyl-L-methionine + Dethiobiotin => [2Fe-1S] desulfurated iron-sulfur cluster + Biotin + 5'-Deoxyadenosine + H+ + L-Methionine | cytosol | - | bioB [ECED1_0739] | -
I2FE2SR: ISC [2Fe-2S] regeneration | [2Fe-1S] desulfurated iron-sulfur cluster + IscS with bound sulfur + IscU scaffold protein => 4 H+ + IscS sulfur acceptor protein + IscU with bound [2Fe-2S] cluster | cytosol | - | iscS [ECED1_2961] and iscU [ECED1_2960] | -
I2FE2SS2: ISC [2Fe-2S] Synthesis II | FADH2 + 2 Fe2+ + 2 IscS with bound sulfur + IscU with bound [2Fe-2S] cluster => FAD + 6 H+ + 2 IscS sulfur acceptor protein + IscU with two bound [2Fe-2S] clusters | cytosol | - | cyaY [ECED1_4492] and iscS [ECED1_2961] and iscU [ECED1_2960] | -
I4FE4SR: ISC [4Fe-4S] Reduction | FADH2 + 2 H+ + IscU with two bound [2Fe-2S] clusters => FAD + IscU with bound [4Fe-4S] cluster | cytosol | - | iscU [ECED1_2960] | -
I4FE4ST: ISC [4Fe-4S] Transfer | 4 H+ + IscU with bound [4Fe-4S] cluster => [4Fe-4S] iron-sulfur cluster + IscU scaffold protein | cytosol | - | iscA [ECED1_2959] and iscU [ECED1_2960] | -
FESD1s: Iron-sulfur cluster damage (peroxide, spontaneous) | 2 [4Fe-4S] iron-sulfur cluster + Hydrogen peroxide + 2 H+ => 2 [3Fe-4S] damaged iron-sulfur cluster + 2 Iron (Fe3+) + 2 H2O | cytosol | - | none (spontaneous) | -
FESR: Iron-sulfur cluster repair | [3Fe-4S] damaged iron-sulfur cluster + Fe2+ => [4Fe-4S] iron-sulfur cluster | cytosol | - | ytfE [ECED1_5068] | -
FESD2s: Iron-sulfur cluster damage (nitrous oxide, spontaneous) | 2 [4Fe-4S] iron-sulfur cluster + 2 H+ + 2 Nitric oxide => 2 [3Fe-4S] damaged iron-sulfur cluster + 2 Iron (Fe3+) + H2O + Nitrous oxide | cytosol | - | none (spontaneous) | -
FE3Ri: Fe(III) reduction | FADH2 + 2 Iron (Fe3+) => FAD + 2 Fe2+ + 2 H+ | cytosol | - | fre [ECED1_4546] | -
FCLT: Ferrochelatase | Fe2+ + Protoporphyrin => 2 H+ + Protoheme | cytosol | 4.99.1.1 | hemH [ECED1_0498] | -
I2FE2SS: ISC [2Fe-2S] Synthesis | FADH2 + 2 Fe2+ + 2 IscS with bound sulfur + IscU scaffold protein => FAD + 6 H+ + 2 IscS sulfur acceptor protein + IscU with bound [2Fe-2S] cluster | cytosol | - | cyaY [ECED1_4492] and iscS [ECED1_2961] and iscU [ECED1_2960] | -
I2FE2ST: ISC [2Fe-2S] Transfer | 4 H+ + IscU with bound [2Fe-2S] cluster => [2Fe-2S] iron-sulfur cluster + IscU scaffold protein | cytosol | - | iscA [ECED1_2959] and iscU [ECED1_2960] | -
S2FE2SS: SUF [2Fe-2S] Synthesis | ATP + FADH2 + 2 Fe2+ + H2O + SufBCD scaffold complex + 2 SufSE with bound sulfur => ADP + FAD + 7 H+ + Phosphate + SufBCD with bound [2Fe-2S] cluster + 2 SufSE sulfur acceptor complex | cytosol | - | cyaY [ECED1_4492] and sufB [ECED1_1882] and sufC [ECED1_1881] and sufD [ECED1_1880] and sufE [ECED1_1878] and sufS [ECED1_1879] | -
S2FE2SS2: SUF [2Fe-2S] Synthesis II | ATP + FADH2 + 2 Fe2+ + H2O + SufBCD with bound [2Fe-2S] cluster + 2 SufSE with bound sulfur => ADP + FAD + 7 H+ + Phosphate + SufBCD with two bound [2Fe-2S] clusters + 2 SufSE sulfur acceptor complex | cytosol | - | cyaY [ECED1_4492] and sufB [ECED1_1882] and sufC [ECED1_1881] and sufD [ECED1_1880] and sufE [ECED1_1878] and sufS [ECED1_1879] | -
S4FE4SR: SUF [4Fe-4S] Reduction | FADH2 + 2 H+ + SufBCD with two bound [2Fe-2S] clusters => FAD + SufBCD with bound [4Fe-4S] cluster | cytosol | - | sufB [ECED1_1882] and sufC [ECED1_1881] and sufD [ECED1_1880] | -
S4FE4ST: SUF [4Fe-4S] Transfer | 4 H+ + SufBCD with bound [4Fe-4S] cluster => [4Fe-4S] iron-sulfur cluster + SufBCD scaffold complex | cytosol | - | sufA [ECED1_1883] and sufB [ECED1_1882] and sufC [ECED1_1881] and sufD [ECED1_1880] | -
LIPOS: Lipoate synthase | [4Fe-4S] iron-sulfur cluster + 2 S-Adenosyl-L-methionine + H+ + NAD+ + Octanoate (protein bound) => [2Fe-2S] iron-sulfur cluster + 2 5'-Deoxyadenosine + 2 Fe2+ + Lipoate (protein bound) + 2 L-Methionine + NADH | cytosol | - | lipA [ECED1_0624] | -
5DOAN: 5'-deoxyadenosine nuclosidase | 5'-Deoxyadenosine + H2O => 5'-deoxyribose + Adenine | cytosol | - | pfs [ECED1_0166] | -
SHCHF: Sirohydrochlorin ferrochelatase | Fe2+ + Sirohydrochlorin => 3 H+ + Siroheme | cytosol | 4.99.1.4 | cysG [ECED1_4032] | -
S2FE2SR: SUF [2Fe-2S] regeneration | [2Fe-1S] desulfurated iron-sulfur cluster + ATP + H2O + SufBCD scaffold complex + SufSE with bound sulfur => ADP + 5 H+ + Phosphate + SufBCD with bound [2Fe-2S] cluster + SufSE sulfur acceptor complex | cytosol | - | sufB [ECED1_1882] and sufC [ECED1_1881] and sufD [ECED1_1880] and sufE [ECED1_1878] and sufS [ECED1_1879] | -
S2FE2ST: SUF [2Fe-2S] Transfer | 4 H+ + SufBCD with bound [2Fe-2S] cluster => [2Fe-2S] iron-sulfur cluster + SufBCD scaffold complex | cytosol | - | sufA [ECED1_1883] and sufB [ECED1_1882] and sufC [ECED1_1881] and sufD [ECED1_1880] | -
SCYSDS: SUF Cysteine desulfuration | L-Cysteine + SufSE sulfur acceptor complex => L-Alanine + SufSE with bound sulfur | cytosol | - | sufE [ECED1_1878] and sufS [ECED1_1879] | -
MOADSUx: MoaD sulfuration (nadh, assumed) | IscS with bound sulfur + MoaD Protein with bound AMP + NADH => AMP + IscS sulfur acceptor protein + MoaD Protein with thiocarboxylate + NAD+ | cytosol | - | iscS [ECED1_2961] and moaD [ECED1_0749] | -
MPTS: Molybdopterin synthase | Cyclic pyranopterin monophosphate + Copper + 2 MoaD Protein with thiocarboxylate => 5 H+ + 2 MoaD Protein with carboxylate + Molybdopterin | cytosol | - | moaD [ECED1_0749] and moaE [ECED1_0750] | -
MPTSS: Molybdopterin synthase sulfurylase | ATP + H+ + MoaD Protein with carboxylate => MoaD Protein with bound AMP + Diphosphate | cytosol | - | moeB [ECED1_0790] | -
MPTAT: Molybdopterin adenylyltransferase | ATP + H+ + Molybdopterin => Adenylated molybdopterin + Diphosphate | cytosol | 2.7.7.75 | mogA [ECED1_0009] | -
BMOCOS: Bis-molybdenum cofactor synthase | Molybdenum cofactor + Adenylated molybdopterin => AMP + Bis-molybdenum cofactor + Copper | cytosol | - | moeA [ECED1_0791] | -
BMOGDS1: Bis-molybdopterin guanine dinucleotide synthase (single GDP) | Bis-molybdenum cofactor + GTP + H+ => Bis-molybdopterin mono-guanine dinucleotide + Diphosphate | cytosol | - | mobA [ECED1_4558] or (mobA [ECED1_4558] and mobB [ECED1_4557]) | -
BMOGDS2: Bis-molybdopterin guanine dinucleotide synthase | Bis-molybdopterin mono-guanine dinucleotide + GTP + H+ => Bis-molybdopterin guanine dinucleotide + Diphosphate | cytosol | - | mobA [ECED1_4558] or (mobA [ECED1_4558] and mobB [ECED1_4557]) | -
BWCOS: Tungsten bispterin cofactor synthase | Adenylated molybdopterin + Tungsten binding cofactor => AMP + Tungsten bispterin cofactor + Copper | cytosol | - | moeA [ECED1_0791] | -
BWCOGDS1: Tungsten bispterin guanine dinucleotide synthase (single GDP) | Tungsten bispterin cofactor + GTP + H+ => Tungsten bispterin cofactor mono-guanine dinucleotide + Diphosphate | cytosol | - | mobA [ECED1_4558] or (mobA [ECED1_4558] and mobB [ECED1_4557]) | -
BWCOGDS2: Tungsten bispterin guanine dinucleotide synthase | Tungsten bispterin cofactor mono-guanine dinucleotide + GTP + H+ => Tungsten bispterin cofactor guanine dinucleotide + Diphosphate | cytosol | - | mobA [ECED1_4558] or (mobA [ECED1_4558] and mobB [ECED1_4557]) | -
MOCOS: Molybdenum cofactor synthase | 2 H+ + Molybdate + Adenylated molybdopterin => AMP + Copper + H2O + Molybdenum cofactor | cytosol | - | moeA [ECED1_0791] | -
MOCDS: Molybdopterin cytidine dinucleotide synthase | CTP + H+ + Molybdenum cofactor => Molybdopterin cytosine dinucleotide + Diphosphate | cytosol | - | ygfJ [ECED1_3337] | -
MOGDS: Molybdopterin guanine dinucleotide synthase | GTP + H+ + Molybdenum cofactor => Molybdopterin guanine dinucleotide + Diphosphate | cytosol | - | mobA [ECED1_4558] or (mobA [ECED1_4558] and mobB [ECED1_4557]) | -
WCOS: Tungsten pterin cofactor synthase | 2 H+ + Adenylated molybdopterin + Tungstate => AMP + Copper + H2O + Tungsten binding cofactor | cytosol | - | moeA [ECED1_0791] | -
THZPSN: Thiazole phosphate synthesis | ATP + L-Cysteine + 1-deoxy-D-xylulose 5-phosphate + L-Tyrosine => 4-Hydroxy-benzyl alcohol + 4-Methyl-5-(2-phosphoethyl)-thiazole + L-Alanine + AMP + CO2 + H2O + H+ + Diphosphate | cytosol | - | iscS [ECED1_2961] and thiF [ECED1_4699] and (thiH [ECED1_4696] and thiG [ECED1_4697]) and thiI [ECED1_0446] and thiS [ECED1_4698] | -
GLUCYS: Gamma-glutamylcysteine synthetase | ATP + L-Cysteine + L-Glutamate => ADP + Gamma-L-Glutamyl-L-cysteine + H+ + Phosphate | cytosol | 6.3.2.2 | gshA [ECED1_3142] | -
GTHS: Glutathione synthetase | ATP + Gamma-L-Glutamyl-L-cysteine + Glycine => ADP + Reduced glutathione + H+ + Phosphate | cytosol | 6.3.2.3 | gshB [ECED1_3410] | -
FALGTHLs: Formaldehyde glutathione ligase (spontaneous) | Formaldehyde + Reduced glutathione <=> Hydroxymethylglutathione | cytosol | 4.4.1.22 | none (spontaneous) | -
FALDH2: Formaldehyde dehydrogenase | Hydroxymethylglutathione + NAD+ <=> S-Formylglutathione + H+ + NADH | cytosol | 1.1.1.284 | frmA [ECED1_0384] | -
SFGTHi: S-Formylglutathione hydralase | S-Formylglutathione + H2O => Formate + Reduced glutathione + H+ | cytosol | 3.1.2.12 | frmC [ECED1_2603] or frmB [ECED1_0383] | -
GTHOr: Glutathione oxidoreductase | Oxidized glutathione + H+ + NADPH <=> 2 Reduced glutathione + NADP+ | cytosol | 1.8.1.7 | gor [ECED1_4169] | -
GLUTRS: Glutamyl-tRNA synthetase | ATP + L-Glutamate + TRNA (Glu) => AMP + L-Glutamyl-tRNA(Glu) + Diphosphate | cytosol | 6.1.1.17, 6.1.1.24 | gltX [ECED1_2847] | -
GLUTRR: Glutamyl-tRNA reductase | L-Glutamyl-tRNA(Glu) + H+ + NADPH => L-Glutamate 1-semialdehyde + NADP+ + TRNA (Glu) | cytosol | 1.2.1.70 | hemA [ECED1_1358] | -
G1SAT: Glutamate-1-semialdehyde aminotransferase | L-Glutamate 1-semialdehyde <=> 5-Amino-4-oxopentanoate | cytosol | 5.4.3.8 | hemL [ECED1_0160] | -
PPBNGS: Porphobilinogen synthase | 2 5-Amino-4-oxopentanoate => 2 H2O + H+ + Porphobilinogen | cytosol | 4.2.1.24 | hemB [ECED1_0396] | -
HMBS: Hydroxymethylbilane synthase | H2O + 4 Porphobilinogen => Hydroxymethylbilane + 4 Ammonium | cytosol | 2.5.1.61, 4.3.1.8 | hemC [ECED1_4490] | -
UPP3S: Uroporphyrinogen-III synthase | Hydroxymethylbilane => H2O + Uroporphyrinogen III | cytosol | 4.2.1.75 | hemD [ECED1_4489] | -
UPP3MT: Uroporphyrinogen methyltransferase | 2 S-Adenosyl-L-methionine + Uroporphyrinogen III => 2 S-Adenosyl-L-homocysteine + Dihydrosirohydrochlorin + H+ | cytosol | 2.1.1.107 | hemX [ECED1_4488] or cysG [ECED1_4032] | -
SHCHD2: Sirohydrochlorin dehydrogenase (NAD) | Dihydrosirohydrochlorin + NAD+ => H+ + NADH + Sirohydrochlorin | cytosol | 1.3.1.76 | cysG [ECED1_4032] | -